Ortholog: P2Y purinoceptor 2
KEGG ortholog K04269
Symbol: P2RY2

Pathways:
Neuroactive ligand-receptor interaction (map04080)
Neuroactive ligand signaling (map04082)
Efferocytosis (map04148)
Inflammatory mediator regulation of TRP channels (map04750)

Functional classification:
KEGG Orthology (KO) > Brite Hierarchies > Protein families: signaling and cellular processes > G protein-coupled receptors
G protein-coupled receptors > Rhodopsin family > Base and nucleoside > Purine / pyrimidine

Genes in model organisms:
Homo sapiens (human): P2RY2
Mus musculus (house mouse): P2ry2
Rattus norvegicus (rat): P2ry2
Danio rerio (zebrafish): p2ry2.1, p2ry2.3, p2ry2.2

Cross-references:
GO: 0045028
TC: 9.A.14.13.16

References:
Parr CE et al. Cloning and expression of a human P2U nucleotide receptor, a target for cystic fibrosis pharmacotherapy. Proc Natl Acad Sci U S A 91:3275-9 (1994) PMID:8159738
